# Protoemetine + Dopamine <=> 7'-O-Demethylcephaeline + H2O
KEGG reaction R11684

## Equation
Protoemetine + Dopamine <=> 7'-O-Demethylcephaeline + H2O

## Compounds
* H2O (C00001, H2O)
* Dopamine (C03758, C8H11NO2)
* Protoemetine (C11816, C19H27NO3)
* 7'-O-Demethylcephaeline (C21584, C27H36N2O4)

## Substrate-product pairs
* Dopamine / 7'-O-Demethylcephaeline (RC01071)
* Protoemetine / 7'-O-Demethylcephaeline (RC01072)

## Pathways
* Isoquinoline alkaloid biosynthesis (map00950)
* Biosynthesis of secondary metabolites (map01110)

## Comment
* enzyme not yet characterized
